Kinetic measurements of one enzymatic reaction
Trypanosoma brucei: trypanothione synthase (EC 6.3.1.9), tryS (Q8IEX1). Source: Dissecting the catalytic mechanism of Trypanosoma brucei trypanothione synthetase by kinetic analysis and computational modeling (PMID 23814051).
  forward direction

Reaction: Enzyme-Trypanothione complex <-> Reduced trypanothione (SABIO-RK)